Compound: Mescaline
KEGG compound C06546

[Properties]
Formula: C11H17NO3
Exact mass: 211.1208
Mol weight: 211.26

[Reactions]
Dopamine <=> Mescaline (R08444)

[Pathways]
Isoquinoline alkaloid biosynthesis (map00950)
Biosynthesis of alkaloids derived from shikimate pathway (map01063)
Metabolic pathways (map01100)
Biosynthesis of secondary metabolites (map01110)

[Classification]
Phytochemical compounds > Alkaloids > Alkaloids derived from tyrosine > Tyramine derivatives
Narcotics and psychotropics in Japan [br08308.html] > Narcotics by Cabinet Order Article 1 (163 substances)

[Cross-references]
CAS: 54-04-6
PubChem: 8776
KNApSAcK: C00001419
NIKKAJI: J4.150E
